Pathway figure: Hypothetical model describing the striatin-mediated signaling pathway
Paper: Zi Shen Huo Luo Formula Prevents Aldosterone-Induced Cardiomyocyte Hypertrophy and Cardiac Fibroblast Proliferation by Regulating the Striatin-Mediated MR/EGFR/ERK Signaling Pathway. Weike Feng, et al. Evid Based Complement Alternat Med. 2020;2020:9028047. PMC7519188, Figure 8
Possible Homo sapiens genes, matched automatically to the figure's text: ALDOB, ALDOA, ALDOC, EGFR

Caption: Hypothetical model describing the striatin-mediated signaling pathway. After binding striatin, MR is translocated to and associated with the cell membrane to form a signaling complex. On aldosterone stimulation, the EGFR/ERK signaling pathway is activated, resulting in cell proliferation and fibrosis.
